EC 2.7.3.2: creatine kinase (BRENDA) (part 9 of 9)
Reaction: ATP + Creatine = ADP + phosphocreatine

Protein in Eidolon helvum: tropical fruit bat [Afolayan 1986]
Metals and ions in Eidolon helvum: Co2+ (can substitute for Mg2+) [Afolayan 1986]; Mg2+ [Afolayan 1986]; Zn2+ (can substitute for Mg2+) [Afolayan 1986]
Inhibitors (-) in Eidolon helvum: 5,5'-dithiobis(2-nitrobenzoate) [Afolayan 1986]
Source tissue in Eidolon helvum: muscle [Afolayan 1986]
Post-translational modification in Eidolon helvum: enzyme activity depends on free sulfhydryl groups [Afolayan 1986]
Subunits in Eidolon helvum: dimer (2 * 42500) [Afolayan 1986]
Molecular weight in Eidolon helvum: 42500 Da (2 * 42500) [Afolayan 1986]; 78000-80000 Da [Afolayan 1986]

Protein in Lethenteron camtschaticum: recombinant cytoplasmic isoforms M1, M2, and B [Matsushima 2006]
Substrates and products in Lethenteron camtschaticum: ATP + creatine -> ADP + phosphocreatine [Matsushima 2006]
KM in Lethenteron camtschaticum: 0.7 mM for ATP (cytoplasmic isoform M1, 25°C) [Matsushima 2006]; 1 mM for ATP (cytoplasmic isoform M2, 25°C) [Matsushima 2006]; 14.5 mM for Creatine (cytoplasmic isoform M1, 25°C) [Matsushima 2006]; 26.4 mM for Creatine (cytoplasmic isoform M2, 25°C) [Matsushima 2006]
kcat in Lethenteron camtschaticum: comparison of kinetic constants with enzymes from Mus musculus, Danio rerio, Neanthes diversicolor, Dendronephthya gigantea [Matsushima 2006]; 12.5 s-1 for Creatine (cytoplasmic isoform M2, 25°C) [Matsushima 2006]; 25.2 s-1 for Creatine (cytoplasmic isoform M1, 25°C) [Matsushima 2006]
Localisation in Lethenteron camtschaticum: cytoplasm (isoforms M1, M2, B) [Matsushima 2006]

Protein in Trachemys scripta: turtle [Storey 1975]
Natural substrates and products in Trachemys scripta: ATP + creatine -> ADP + phosphocreatine (role in anaerobic metabolism) [Storey 1975]
Cofactors in Trachemys scripta: NADH (activation of cytosolic enzyme in the direction of ATP-formation) [Storey 1975]
Activators (+) in Trachemys scripta: NADH (lowers Km for phosphocreatine 3fold) [Storey 1975]
Localisation in Trachemys scripta: cytoplasm [Storey 1975]; mitochondrion [Storey 1975]
Source tissue in Trachemys scripta: heart [Storey 1975]
pI in Trachemys scripta: 6.67 (cytoplasmic enzyme) [Storey 1975]; 7.37 (mitochondrial enzyme) [Storey 1975]

Protein in Gadus morhua: atlantic cod [Birkedal 2003]
Natural substrates and products in Gadus morhua: ATP + creatine <=> ADP + phosphocreatine [Birkedal 2003]
Cofactors in Gadus morhua: ADP [Birkedal 2003]; ATP [Birkedal 2003]
KM in Gadus morhua: kinetics for ADP in mitochondria, enhancing effect of creatine, overview [Birkedal 2003]
Localisation in Gadus morhua: mitochondrion (respiration rate at 10-20°C, pH 7.1-7.3) [Birkedal 2003]
Source tissue in Gadus morhua: heart [Birkedal 2003]
Purification in Gadus morhua: partially preparation of mitochondria [Birkedal 2003]

Protein in Oncorhynchus mykiss: rainbow trout [Birkedal 2003]
Natural substrates and products in Oncorhynchus mykiss: ATP + creatine <=> ADP + phosphocreatine [Birkedal 2003]
Cofactors in Oncorhynchus mykiss: ADP [Birkedal 2003]; ATP [Birkedal 2003]
KM in Oncorhynchus mykiss: kinetics for ADP in mitochondria, enhancing effect of creatine, overview [Birkedal 2003]
Localisation in Oncorhynchus mykiss: mitochondrion (respiration rate at 10-20°C, pH 7.1-7.3) [Birkedal 2003]
Source tissue in Oncorhynchus mykiss: heart [Birkedal 2003]
Purification in Oncorhynchus mykiss: partially preparation of mitochondria [Birkedal 2003]

Protein in Trachemys scripta elegans: syn. Pseudemys scripta elegans, freshwater turtle [Birkedal 2003]
Natural substrates and products in Trachemys scripta elegans: ATP + creatine <=> ADP + phosphocreatine [Birkedal 2003]
Cofactors in Trachemys scripta elegans: ADP [Birkedal 2003]; ATP [Birkedal 2003]
KM in Trachemys scripta elegans: kinetics for ADP in mitochondria, enhancing effect of creatine, overview [Birkedal 2003]
Localisation in Trachemys scripta elegans: mitochondrion (respiration rate at 10-20°C, pH 7.1-7.3) [Birkedal 2003]
Source tissue in Trachemys scripta elegans: heart [Birkedal 2003]
Purification in Trachemys scripta elegans: partially preparation of mitochondria [Birkedal 2003]

Protein in Papio anubis: monkey [Blum 1983]
Substrates and products in Papio anubis: ATP + creatine <=> ADP + creatine phosphate (ATP required as MgATP2-) [Blum 1983]
Metals and ions in Papio anubis: Mg2+ (required as MgATP) [Blum 1983]
Localisation in Papio anubis: mitochondrion [Blum 1983]
Source tissue in Papio anubis: heart [Blum 1983]
Subunits in Papio anubis: dimer [Blum 1983]
pH optimum in Papio anubis: 8.7 (synthesis of phosphocreatine) [Blum 1983]

Protein in trout: studied in [Blum 1983]
Substrates and products in trout: ATP + creatine <=> ADP + creatine phosphate (ATP required as MgATP2-) [Blum 1983]
Metals and ions in trout: Mg2+ (required as MgATP) [Blum 1983]
Localisation in trout: mitochondrion [Blum 1983]
Source tissue in trout: heart [Blum 1983]
Subunits in trout: dimer [Blum 1983]
pH optimum in trout: 8.7 (synthesis of phosphocreatine) [Blum 1983]

Protein in Chaenocephalus aceratus: Antarctic icefish [Winnard 2003]
Substrates and products in Chaenocephalus aceratus: ATP + creatine -> ADP + creatine phosphate [Winnard 2003]
KM in Chaenocephalus aceratus: 0.06 mM for ADP (0.5°C, pH 7.6) [Winnard 2003]; 17 mM for creatine phosphate (0.5°C, pH 7.6) [Winnard 2003]
Source tissue in Chaenocephalus aceratus: muscle (two muscle-specific isoforms) [Winnard 2003]
pH optimum in Chaenocephalus aceratus: 7.6-7.7 [Winnard 2003]
Temperature optimum in Chaenocephalus aceratus: 0.5 °C [Winnard 2003]

Protein in Tethya aurantium: studied in [Hoffman 2006]
Substrates and products in Tethya aurantium: ADP + phosphocreatine -> ATP + creatine [Hoffman 2006]
Specific activity in Tethya aurantium: 26.8 µmol/min/mg (mutant Tyr to Asn) [Hoffman 2006]; 28.8 µmol/min/mg (mutant Tyr to His) [Hoffman 2006]; 31.8 µmol/min/mg (wild-type) [Hoffman 2006]; 71.2 µmol/min/mg (mutant Tyr to Trp) [Hoffman 2006]
Variants in Tethya aurantium: the enzyme from Tethya aurantia lacks the absoluteley conserved Trp residue, Trp264 in chicken sarcomeric enzyme, involved in octamer stability in most organisms and consequently forms dimers. Mutation of Tyr residue in the site corresponding to the conserved Trp in other organisms to Trp, His or Asn also yields dimers [Hoffman 2006]

Protein in Dendronephthya gigantea: recombinant mitochondrial isoform [Matsushima 2006]
Substrates and products in Dendronephthya gigantea: ATP + creatine -> ADP + phosphocreatine [Matsushima 2006]
KM in Dendronephthya gigantea: 1.35 mM for ATP (mitochondrial isoform M2, 25°C) [Matsushima 2006]; 20.2 mM for Creatine (mitochondrial isoform M2, 25°C) [Matsushima 2006]
kcat in Dendronephthya gigantea: comparison of kinetic constants with enzymes from Mus musculus, Danio rerio, Lampetra japonica, Neanthes diversicolor [Matsushima 2006]; 41.3 s-1 for Creatine (mitochondrial isoform, 25°C) [Matsushima 2006]
Localisation in Dendronephthya gigantea: mitochondrion [Matsushima 2006]

Protein in Discopyge tschudii: studied in [Barrantes 1985]
Substrates and products in Discopyge tschudii: ATP + creatine -> ADP + creatine phosphate (ATP required as MgATP2-) [Barrantes 1985]
Metals and ions in Discopyge tschudii: Mg2+ (required as MgATP) [Barrantes 1985]
Localisation in Discopyge tschudii: membrane (acetylcholine receptor membrane) [Barrantes 1985]
Source tissue in Discopyge tschudii: electric organ [Barrantes 1985]
Subunits in Discopyge tschudii: dimer (2 * 40000-43000, SDS-PAGE) [Barrantes 1985]

Protein in Cryptosporidium andersoni: cand_002220 (A0A1J4MR22) [Piper 2020]
Natural substrates and products in Cryptosporidium andersoni: ATP + creatine -> ADP + phosphocreatine [Piper 2020]
Substrates and products in Cryptosporidium andersoni: ATP + glycocyamine -> ADP + phosphoglycocyamine [Piper 2020]
Cofactors in Cryptosporidium andersoni: ATP [Piper 2020]
Cloning in Cryptosporidium andersoni: expressed in Escherichia coli BL21(DE3) cells [Piper 2020]
Purification in Cryptosporidium andersoni: Ni-affinity column chromatography [Piper 2020]

Protein in Scyliorhinus canicula: dogfish [Simonarson 1972]
Substrates and products in Scyliorhinus canicula: ATP + creatine -> ADP + creatine phosphate [Simonarson 1972]
Inhibitors (-) in Scyliorhinus canicula: iodoacetamide (protection by MgATP2-, MgADP-, urea) [Simonarson 1972]
KM in Scyliorhinus canicula: effect of temperature on values for MgATP2- and creatine [Simonarson 1972]
Post-translational modification in Scyliorhinus canicula: titration of two thiol groups leads to almost complete loss of activity [Simonarson 1972]

Protein in Mammalia: studied in [Kuby 1962, Kenyon 1983]
Natural substrates and products in Mammalia: ATP + creatine -> ADP + phosphocreatine (regeneration of ATP as primary energy source) [Kenyon 1983]
Substrates and products in Mammalia: ATP + creatine -> ADP + creatine phosphate [Kuby 1962]
KM in Mammalia: kinetics [Kuby 1962]
Specific activity in Mammalia: assay method [Kuby 1962]

Protein in Rattus norvegicus Wistar: Wistar [Rech 2008, Di-Pietro 2008]; Ckb (P07335) (B-type creatine kinase; gene Ckb) [Schlattner 2016]
Natural substrates and products in Rattus norvegicus Wistar: ATP + creatine <=> ADP + phosphocreatine [Schlattner 2016]; synaptical vesicle protein VAMP2/3 and membrane protein and JWA are BCK interaction partners, by Y2H assays. VAMP3 interacts with both, wild-type BCK and truncated DELTABCK mutant. The common and characteristic SNARE domain of VAMPs (amino acids 14-74 in VAMP3) is not sufficient for BCK interaction. JWA and VAMP both link BCK to energy-requiring intracellular vesicle transport [Schlattner 2016]
Substrates and products in Rattus norvegicus Wistar: ADP + phosphocreatine -> ATP + creatine [Rech 2008, Di-Pietro 2008]

Protein in Lepomis cyanellus: green sunfish [Fisher 1979]
Substrates and products in Lepomis cyanellus: ATP + creatine -> ADP + creatine phosphate [Fisher 1979]
Source tissue in Lepomis cyanellus: muscle (skeletal) [Fisher 1979]
Stability in Lepomis cyanellus: sensitive to denaturation [Fisher 1979]

Protein in Frog: studied in [Ventura-Clapier 1998]
Natural substrates and products in Frog: ATP + creatine -> ADP + phosphocreatine (overview on physiological roles) [Ventura-Clapier 1998]
Localisation in Frog: overview [Ventura-Clapier 1998]
Subunits in Frog: overview on isoforms [Ventura-Clapier 1998]

Protein in echinodermata: studied in [Moreland 1967]
Natural substrates and products in echinodermata: ATP + creatine -> ADP + phosphocreatine (evolution of enzyme, phylogenetics) [Moreland 1967]

Protein in Mus musculus R6/2: Ckb (Q04447) (67 R6/2 mice and 31 wild-type B6CBAFI/J mice, gene Ckb) [Lin 2013]
Natural substrates and products in Mus musculus R6/2: ATP + creatine <=> ADP + phosphocreatine [Lin 2013]

Protein in Mus musculus CF-1: studied in [Boeck 2013]
Natural substrates and products in Mus musculus CF-1: ATP + creatine <=> ADP + phosphocreatine [Boeck 2013]

References:
[Barrantes 1985] Barrantes, F.J.; Braceras, A.; Caldironi, H.A.; Mieskes, G.; Moser, H.; Toren, E.C.; Roque, M.E.; Walliman, T.; Zechel, A. Isolation and characterization of acetylcholine receptor membrane-associated (nonreceptor v2-protein) and soluble electrocyte creatine kinases (1985), J. Biol. Chem., 260, 3024-3034.
[Blum 1983] Blum, H.E.; Deus, B.; Gerok, W. Mitochondrial creatine kinase from human heart muscle: purification and characterization of the crystallized isoenzyme (1983), J. Biochem., 94, 1247-1257.
[Fisher 1979] Fisher, S.E.; Whitt, G.S. Purification of the creatine kinase isozymes of the green sunfish (Lepomis cyanellus) with Blue Sepharose CL-6B (1979), Anal. Biochem., 94, 89-95.
[Simonarson 1972] Simonarson, B.; Watts, D.C. Purification and properties of adenosine triphosphate-creatine phosphotransferase from muscle of the dogfish Scylliorhinus canicula (1972), Biochem. J., 128, 1241-1253.
[Kuby 1962] Kuby, S.A.; Noltmann, E.A. ATP-creatine transphosphorylase (1962), The Enzymes,2nd. Ed. (Boyer,P. D. ,ed. ), 6, 515-603.
[Afolayan 1986] Afolayan, A.; Daini, O.A. Isolation and properties of creatine kinase from the breast muscle of tropicalfruit bat, Eidolon helvum (1986), Comp. Biochem. Physiol. B, 85, 463-468.
[Storey 1975] Storey, K.B. Purification and properties of turtle heart creatine kinase. Role for the enzyme in glykolytic control (1975), Int. J. Biochem., 6, 54-59.
[Kenyon 1983] Kenyon, G.L.; Reed, G.H. Creatine kinase: structure-activity relationships (1983), Adv. Enzymol. Relat. Areas Mol. Biol., 54, 367-426.
[Winnard 2003] Winnard, P.; Cashon, R.E.; Sidell, B.D.; Vayda, M.E. Isolation, characterization and nucleotide sequence of the muscle isoforms of creatine kinase from the Antarctic teleost Chaenocephalus aceratus (2003), Comp. Biochem. Physiol. B, 134B, 651-667.
[Ventura-Clapier 1998] Ventura-Clapier, R.; Kuznetsov, A.; Veksler, V.; Boehm, E.; Anflous, K. Functional coupling of creatine kinases in muscles: species and tissue specificity (1998), Mol. Cell. Biochem., 184, 231-247.
[Moreland 1967] Moreland, B.; Watts, D.C. Phosphagen kinases and evolution in the echinodermata (1967), Nature, 214, 458-462.
[Birkedal 2003] Birkedal, R.; Gesser, H. Creatine kinase and mitochondrial respiration in hearts of trout, cod and freshwater turtle (2003), J. Comp. Physiol. B, 173, 493-499.
[Hoffman 2006] Hoffman, G.G.; Sona, S.; Bertin, M.; Ellington, W.R. The role of an absolutely conserved tryptophan residue in octamer formation and stability in mitochondrial creatine kinases (2006), Biochim. Biophys. Acta, 1764, 1512-1517.
[Matsushima 2006] Matsushima, K.; Uda, K.; Ishida, K.; Kokufuta, C.; Iwasaki, N.; Suzuki, T. Comparison of kinetic constants of creatine kinase isoforms (2006), Int. J. Biol. Macromol., 38, 83-88.
[Rech 2008] Rech, V.C.; Feksa, L.R.; Fleck, R.M.; Athaydes, G.A.; Dornelles, P.K.; Rodrigues-Junior, V.; Wannmacher, C.M. Cysteamine prevents inhibition of thiol-containing enzymes caused by cystine or cystine dimethylester loading in rat brain cortex (2008), Metab. Brain Dis., 23, 133-145.
[Di-Pietro 2008] Di-Pietro, P.B.; Dias, M.L.; Scaini, G.; Burigo, M.; Constantino, L.; Machado, R.A.; Dal-Pizzol, F.; Streck, E.L. Inhibition of brain creatine kinase activity after renal ischemia is attenuated by N-acetylcysteine and deferoxamine administration (2008), Neurosci. Lett., 434, 139-143.
[Schlattner 2016] Schlattner, U.; Klaus, A.; Ramirez Rios, S.; Guzun, R.; Kay, L.; Tokarska-Schlattner, M. Cellular compartmentation of energy metabolism: creatine kinase microcompartments and recruitment of B-type creatine kinase to specific subcellular sites (2016), Amino Acids, 48, 1751-1774.
[Lin 2013] Lin, Y.S.; Cheng, T.H.; Chang, C.P.; Chen, H.M.; Chern, Y. Enhancement of brain-type creatine kinase activity ameliorates neuronal deficits in Huntingtons disease (2013), Biochim. Biophys. Acta, 1832, 742-753.
[Boeck 2013] Boeck, C.R.; Carbonera, L.S.; Milioli, M.E.; Constantino, L.C.; Garcez, M.L.; Rezin, G.T.; Scaini, G.; Streck, E.L. Mitochondrial respiratory chain and creatine kinase activities following trauma brain injury in brain of mice preconditioned with N-methyl-D-aspartate (2013), Mol. Cell. Biochem., 384, 129-137.
[Piper 2020] Piper, P.; Begres, B.; Snider, M.; Fraga, D. Two cryptosporidia species encode active creatine kinases that are not seen in other apicomplexa species (2020), Comp. Biochem. Physiol. B Biochem. Mol. Biol., 246-247, 110459 .